Relations between molecules in a Homo sapiens pathway from PathBank.
These relations were computed from reaction records, so a cited paper may support only one of the underlying steps.

- ALDH4A1 catalyses a step that precedes the step catalysed by CPS1, GLUD1, PRODH; OAT [PMID 454616, 1737786, 2088925, 3944130, 6819292, 8621661 and 3 more].
- ARG1 catalyses a step that precedes the step catalysed by SLC25A15 [PMID 1008818, 2241902, 2515788, 7649538, 10369256, 12807890 and 3 more].
- ASL catalyses a step that precedes the step catalysed by ARG1 [PMID 1008818, 2241902, 2263616, 2515788, 3463959, 6784763 and 5 more]; RARS1 [PMID 2263616, 6784763, 9256435, 16055448]; RARS2 [PMID 6784763].
- ASS1 catalyses a step that precedes the step catalysed by ASL [PMID 518841, 2263616, 6766737, 6784763, 9256435, 17496144 and 3 more]; EPRS1.
- CPS1 catalyses a step that precedes the step catalysed by OTC [PMID 893420, 3782067, 6249820, 6372096, 7248316, 10347186 and 3 more].
- Each of EGLN1, EGLN2, EGLN3, P4HA3 catalyses a step that precedes the step catalysed by PYCR2.
- GAMT catalyses a step that precedes the step catalysed by CKB [PMID 2001229, 2324105, 2883200, 2914937, 3034271, 4524644 and 7 more].
- GATM catalyses a step that precedes the step catalysed by OAT [PMID 3800397, 6819292]; OTC [PMID 893420, 3782067, 3800397]; RARS1, RARS2.
- GLUD1 catalyses a step that precedes the step catalysed by ALDH4A1, CPS1; OAT [PMID 429360, 1737786, 6819292, 9514741, 11903050, 12054821].
- GOT1 catalyses a step that precedes the step catalysed by EGLN1, EGLN2, EGLN3, P4HA3.
- OAT catalyses a step that precedes the step catalysed by ALDH4A1 [PMID 454616, 2088925, 3944130, 6819292, 8621661, 9514741 and 2 more]; GATM; GLUD1 [PMID 429360, 1737786, 6819292, 9514741, 11903050, 12054821]; OTC [PMID 1737786, 6372096, 6819292, 9514741, 11237854, 12538786].
- OTC catalyses a step that precedes the step catalysed by SLC25A15 [PMID 6372096, 10369256, 11237854, 12538786, 12807890, 12948741 and 1 more].
- PRODH catalyses a step that precedes the step catalysed by ALDH4A1 [PMID 8621661, 9700195, 10192398].
- Each of RARS1, RARS2 catalyses a step that precedes the step catalysed by EPRS1.
- SLC25A15 catalyses a step that precedes the step catalysed by ASS1 [PMID 518841, 10369256, 12807890, 12948741, 17496144, 18263583 and 2 more]; GATM [PMID 8547310, 14598172]; OAT [PMID 9514741, 14598172]; OTC [PMID 6372096, 10369256, 11237854, 12538786, 12807890, 12948741 and 1 more].
- Each of 1-pyrroline-5-carboxylic acid, 1-pyrroline-3-hydroxy-5-carboxylic acid is consumed under control of ALDH4A1, PRODH.
- water is consumed under control of ALDH4A1, CPS1, GLUD1.
- S-adenosyl-L-methionine is consumed under control of GAMT [PMID 2001229].
- ATP is consumed under control of CPS1, RARS1, RARS2.
- glycine is consumed under control of GATM [PMID 8547310].
- (N(omega)-L-arginino)succinic acid is consumed under control of ASL.
- L-ornithine is consumed under control of GATM, OAT, OTC.
- NAD(+) is consumed under control of ALDH4A1, GLUD1.
- L-glutamic acid is consumed under control of ALDH4A1, GLUD1, OAT.
- Each of ammonia, carbon dioxide is consumed under control of CPS1.
- D-proline is consumed under control of DAO [PMID 16141519].
- 4-hydroxy-L-glutamate(2-) is consumed under control of ALDH4A1, GOT1, PRODH.
- guanidinoacetic acid is consumed under control of GAMT [PMID 2001229, 8651275]; GATM [PMID 8547310].
- Each of L-citrulline, L-aspartic acid is consumed under control of ASS1.
- L-arginine is consumed under control of ARG1, GATM, NOS1, RARS1, RARS2.
- NADH is consumed under control of ALDH4A1.
- creatine is consumed under control of CKB [PMID 2883200, 3034271].
- L-proline is consumed under control of EGLN1, EGLN2, EGLN3, EPRS1, P4HA3, PYCR2; PRODH [PMID 10192398].
- L-glutamic 5-semialdehyde is consumed under control of ALDH4A1; OAT [PMID 9514741].
- carbamoyl phosphate is consumed under control of OTC.
- trans-4-hydroxy-L-proline is consumed under control of DAO, PRODH, PYCR2.
- L-4-hydroxyglutamic semialdehyde is consumed under control of PRODH.
- oxaloacetic acid is consumed under control of GOT1.
- 2-oxoglutaric acid is consumed under control of EGLN1, EGLN2, EGLN3, OAT, P4HA3.
- 1-pyrroline-5-carboxylic acid is used to produce L-glutamic 5-semialdehyde, L-glutamic acid, L-proline, NADH.
- water is used to produce 2-oxoglutaric acid, ADP, L-glutamic acid, NADH, ammonia, carbamoyl phosphate, phosphoric acid.
- S-adenosyl-L-methionine is used to produce S-adenosyl-L-homocysteine [PMID 1528988, 1594447, 1847521, 1965190, 2001229, 2403362 and 29 more]; creatine [PMID 2001229].
- ATP is used to produce ADP, adenosine 5'-monophosphate, carbamoyl phosphate, diphosphate(4-), phosphoric acid.
- glycine is used to produce L-ornithine; guanidinoacetic acid [PMID 8547310].
- (N(omega)-L-arginino)succinic acid is used to produce L-arginine, fumaric acid.
- L-ornithine is used to produce L-arginine, L-citrulline, L-glutamic 5-semialdehyde, L-glutamic acid, glycine.
- NAD(+) is used to produce 2-oxoglutaric acid, L-glutamic acid, NADH, ammonia.
- L-glutamic acid is used to produce 1-pyrroline-5-carboxylic acid, 2-oxoglutaric acid, L-ornithine, NAD(+), NADH, ammonia, water.
- Each of ammonia, carbon dioxide is used to produce ADP, carbamoyl phosphate, phosphoric acid.
- D-proline is used to produce 1-pyrroline-2-carboxylic acid, ammonia; hydrogen peroxide [PMID 16141519].
- 4-hydroxy-L-glutamate(2-) is used to produce 4-hydroxy-2-oxoglutaric acid, L-4-hydroxyglutamic semialdehyde, L-aspartic acid.
- guanidinoacetic acid is used to produce glycine [PMID 8547310]; L-arginine; S-adenosyl-L-homocysteine, creatine [PMID 2001229].
- Each of L-citrulline, L-aspartic acid is used to produce (N(omega)-L-arginino)succinic acid, adenosine 5'-monophosphate.
- L-arginine is used to produce L-ornithine, N(5)-[(hydroxyamino)(imino)methyl]-L-ornithine, adenosine 5'-monophosphate, diphosphate(4-), guanidinoacetic acid, urea; nitric oxide [PMID 10376602, 10376603, 10908731, 11029009, 11029403, 11044445 and 13 more].
- NADH is used to produce 1-pyrroline-5-carboxylic acid, NAD(+), water.
- creatine is used to produce N-phosphocreatine.
- L-proline is used to produce 1-pyrroline-5-carboxylic acid, D-proline, succinic acid; adenosine 5'-monophosphate [PMID 911815, 1874447, 1998498, 2176490, 2785919, 3170595 and 23 more]; trans-4-hydroxy-L-proline [PMID 2543975, 3034602, 12714038].
- L-glutamic 5-semialdehyde is used to produce 1-pyrroline-5-carboxylic acid, 2-oxoglutaric acid, L-glutamic acid, L-ornithine.
- carbamoyl phosphate is used to produce L-citrulline.
- trans-4-hydroxy-L-proline is used to produce 1-pyrroline-3-hydroxy-5-carboxylic acid, 4-hydroxy-1-pyrroline-2-carboxylic acid, ammonia, hydrogen peroxide.
- 1-pyrroline-3-hydroxy-5-carboxylic acid is used to produce 4-hydroxy-L-glutamate(2-), L-4-hydroxyglutamic semialdehyde, trans-4-hydroxy-L-proline.
- L-4-hydroxyglutamic semialdehyde is used to produce 1-pyrroline-3-hydroxy-5-carboxylic acid, 4-hydroxy-L-glutamate(2-).
- oxaloacetic acid is used to produce 4-hydroxy-2-oxoglutaric acid, L-aspartic acid.
- 2-oxoglutaric acid is used to produce L-glutamic 5-semialdehyde, L-glutamic acid, succinic acid, trans-4-hydroxy-L-proline.
- ALDH4A1 controls production of 1-pyrroline-5-carboxylic acid, 4-hydroxy-L-glutamate(2-), L-glutamic acid, NAD(+), NADH, water; L-4-hydroxyglutamic semialdehyde [PMID 15849464].
- ARG1 controls production of L-ornithine; urea [PMID 1008818, 2241902, 2515788, 7649538, 16141327].
- ASL controls production of L-arginine, fumaric acid.
- ASS1 controls production of (N(omega)-L-arginino)succinic acid, adenosine 5'-monophosphate.
- CKB controls production of N-phosphocreatine.
- CPS1 controls production of ADP, carbamoyl phosphate, phosphoric acid.
- DAO controls production of 1-pyrroline-2-carboxylic acid, 4-hydroxy-1-pyrroline-2-carboxylic acid, ammonia; hydrogen peroxide [PMID 8103425, 9153402, 16141519, 16616139, 17088322].
- Each of EGLN1, EGLN2, EGLN3, P4HA3 controls production of succinic acid, trans-4-hydroxy-L-proline.
- EPRS1 controls production of adenosine 5'-monophosphate.
- GAMT controls production of S-adenosyl-L-homocysteine, creatine [PMID 2001229].
- GATM controls production of glycine [PMID 8547310]; L-arginine, L-ornithine; guanidinoacetic acid [PMID 8547310, 9148748, 9218780, 11555793].
- GLUD1 controls production of 2-oxoglutaric acid, NADH, ammonia.
- GOT1 controls production of 4-hydroxy-2-oxoglutaric acid, L-aspartic acid.
- NOS1 controls production of nitric oxide [PMID 7526779, 8782602, 8879752, 9173876, 10206825, 10956627 and 8 more]; N(5)-[(hydroxyamino)(imino)methyl]-L-ornithine.
- OAT controls production of 2-oxoglutaric acid, L-glutamic acid, L-ornithine; L-glutamic 5-semialdehyde [PMID 9514741].
- OTC controls production of L-citrulline [PMID 6372096, 12538786].
- PRODH controls production of 1-pyrroline-3-hydroxy-5-carboxylic acid, 1-pyrroline-5-carboxylic acid, 4-hydroxy-L-glutamate(2-), L-4-hydroxyglutamic semialdehyde, L-proline, trans-4-hydroxy-L-proline.
- PYCR2 controls production of 1-pyrroline-3-hydroxy-5-carboxylic acid, 1-pyrroline-5-carboxylic acid.
- Each of RARS1, RARS2 controls production of adenosine 5'-monophosphate, diphosphate(4-).
- 1-pyrroline-5-carboxylic acid reacts with NAD(+), water.
- water reacts with ATP, L-glutamic acid, NAD(+), ammonia; carbon dioxide [PMID 7011879, 7574487, 7672338, 10677517, 10938543, 11101628 and 10 more].
- S-adenosyl-L-methionine reacts with guanidinoacetic acid [PMID 2001229].
- ATP reacts with L-arginine, ammonia, carbon dioxide.
- glycine reacts with L-arginine.
- L-ornithine reacts with 2-oxoglutaric acid, carbamoyl phosphate, guanidinoacetic acid.
- NAD(+) reacts with L-glutamic acid.
- L-glutamic acid reacts with L-glutamic 5-semialdehyde, NADH.
- ammonia reacts with carbon dioxide.
- 4-hydroxy-L-glutamate(2-) reacts with oxaloacetic acid.
- L-citrulline reacts with L-aspartic acid.
- L-proline reacts with 2-oxoglutaric acid.
- SLC25A15 controls transport of the chemical L-ornithine; L-citrulline [PMID 14598172].

Genes (24): ALDH4A1, ARG1, ASL, ASS1, CKB, CPS1, DAO, EGLN1, EGLN2, EGLN3, EPRS1, GAMT, GATM, GLUD1, GOT1, NOS1, OAT, OTC, P4HA3, PRODH, PYCR2, RARS1, RARS2, SLC25A15
Small molecules (42): (N(omega)-L-arginino)succinic acid; 1-pyrroline-2-carboxylic acid; 1-pyrroline-3-hydroxy-5-carboxylic acid; 1-pyrroline-5-carboxylic acid; 2-oxoglutaric acid; 4-hydroxy-1-pyrroline-2-carboxylic acid; 4-hydroxy-2-oxoglutaric acid; 4-hydroxy-L-glutamate(2-); ADP; ATP; D-proline; L-4-hydroxyglutamic semialdehyde; L-arginine; L-aspartic acid; L-citrulline; L-glutamic 5-semialdehyde; L-glutamic acid; L-ornithine; L-proline; N(5)-[(hydroxyamino)(imino)methyl]-L-ornithine; N-phosphocreatine; NAD(+); NADH; S-adenosyl-L-homocysteine; S-adenosyl-L-methionine; adenosine 5'-monophosphate; ammonia; carbamoyl phosphate; carbon dioxide; creatine; diphosphate(4-); fumaric acid; glycine; guanidinoacetic acid; hydrogen peroxide; nitric oxide; oxaloacetic acid; phosphoric acid; succinic acid; trans-4-hydroxy-L-proline; urea; water

Pathway: Hyperornithinemia-Hyperammonemia-Homocitrullinuria [HHH-syndrome]